SynGO synapse annotation of Pdlim4
Organism: Rattus norvegicus
Type: Gene Ontology causal activity model
Rationale: Figure 1, 2, 3: RIL (PDLIM4) interacts with AMPA receptors (GRIA1, 2/3) and α-actinin (ACTN1 and ACTN2). Figure 7, 8: RIL (PDLIM4) overexpression increased the abundance of GRIA1-containing receptors in dendritic spines and enhanced AMPA receptor-mediated synaptic currents in hippocampal primary neurons.. Experimental description: M&M: "Hippocampal primary cultures were prepared from embryonic day 18 Sprague Dawley tissue" "Generation of anti-RIL antibody. Anti-RIL polyclonal serum against the C-terminal RIL aa 317-330 peptide CDVVAVYPNAKVEL was generated at AnaSpec (San Jose, CA). Affinity purification was done by peptide-coupled SulfoLink gel (Pierce,Rockford, IL) column: 20 ml of serum, diluted 1:10 in 4°C cold PBS, was run over the column overnight at 4°C. After wash with PBS, 1 ml fractions were eluted with glycine, pH 2.5, and immediately neutralized with 1/10 volume of 1 m Tris, pH 8.0. Anti-RIL antibody (Ab)-positive fractions were selected by Western blotting of FlagRIL-expressing African green monkey kidney fibroblast cells (COS)1 lysate."

Annotated activities:
1. activity of Pdlim4 [cell-based assay, confocal microscopy, direct assay, over expression analysis: PMID 15456832]
   part of: regulation of postsynaptic membrane neurotransmitter receptor levels (occurs in glutamatergic synapse (part of hippocampal formation)) [PMID 15456832]

Gene products: Pdlim4